Reaction class: O1a-O2a:*-C1b:C1b-C1b
KEGG reaction class RC01091 (atom-type changes at the reaction centre, the different atoms and the matched atoms)

Substrate-product pairs
sn-Glycerol 1-phosphate / 3-(O-Geranylgeranyl)-sn-glycerol 1-phosphate
1,2-Diacyl-sn-glycerol / Diacylglycerylhomoserine
sn-Glycerol 1-phosphate / Heptaprenylglyceryl phosphate

Reactions
Geranylgeranyl diphosphate + sn-Glycerol 1-phosphate <=> Diphosphate + 3-(O-Geranylgeranyl)-sn-glycerol 1-phosphate (R04158)
1,2-Diacyl-sn-glycerol + S-Adenosyl-L-methionine <=> Diacylglycerylhomoserine + 5'-Methylthioadenosine (R09072)
sn-Glycerol 1-phosphate + all-trans-Heptaprenyl diphosphate <=> Heptaprenylglyceryl phosphate + Diphosphate (R12699)

Pathways
Glycerophospholipid metabolism (rn00564)
Biosynthesis of secondary metabolites (rn01110)

Orthologs
heptaprenylglyceryl phosphate synthase [EC:2.5.1.-] (K07094)
betaine lipid synthase (K13621)
S-adenosylmethionine-diacylglycerol 3-amino-3-carboxypropyl transferase (K13622)
phosphoglycerol geranylgeranyltransferase [EC:2.5.1.41] (K17104)
